CKMT1A (Homo sapiens): relations recorded in PhosphoSitePlus

CKMT1A has its phosphorylation controlled by ABL1 [PMID 18083107, 19534553, 21253578, 23882028, 24719451, 24927040 and 2 more].